Alpha-ribazole biosynthesis in Xanthomonas citri pv. citri (strain 306)

Class: Nucleoside biosynthesis

Sub-pathway: alpha-ribazole from 5,6-dimethylbenzimidazole
Step 1 of 2: Nicotinate-nucleotide--dimethylbenzimidazole phosphoribosyltransferase, gene cobT (XAC3186), UniProt Q8PHR3, EC 2.4.2.21
  5,6-dimethylbenzimidazole + nicotinate beta-D-ribonucleotide = alpha-ribazole 5'-phosphate + nicotinate + H(+) [RHEA:11196]
  Evidence for the pathway: by sequence model
